NF-kappa-B inhibitor-like protein 1
KEGG ortholog K09256
Symbol: NFKBIL1

## Diseases
- Rheumatoid arthritis (H00630)

## Functional classification
- KEGG Orthology (KO) > Brite Hierarchies > Protein families: genetic information processing > Transcription factors
- KEGG Orthology (KO) > Brite Hierarchies > Protein families: genetic information processing > Chaperones and folding catalysts
- Transcription factors > Eukaryotic type > beta-Scaffold factors with minor groove contacts > RHR (Rel homology region) Ankyrin only
- Chaperones and folding catalysts > Other chaperones and cochaperones > Others

## Genes in model organisms
- Homo sapiens (human): NFKBIL1
- Mus musculus (house mouse): Nfkbil1
- Rattus norvegicus (rat): Nfkbil1
- Danio rerio (zebrafish): nfkbil1

## References
- Atzei P et al. Cactin targets the MHC class III protein IkappaB-like (IkappaBL) and inhibits NF-kappaB and interferon-regulatory factor signaling pathways. J Biol Chem 285:36804-17 (2010) PMID:20829348
